Organism: Homo sapiens
Source: miRTarBase
Content: experimentally tested microRNA to target interactions; genes are those of the organism named

Weak evidence from HITS-CLIP, PMID 21572407 (1):
TRPV2

Weak evidence from HITS-CLIP, PMID 23313552 (7):
APP, ERCC1, LYRM4, MDM2, OCRL, SLC16A9, THOC2

Weak evidence from HITS-CLIP, PMID 23824327 (5):
- CHMP1B (charged multivesicular body protein 1B)
- LSM14A (LSM14A mRNA processing body assembly factor)
- MCCC2 (methylcrotonyl-CoA carboxylase subunit 2)
- PTCHD3 (patched domain containing 3 (gene/pseudogene))
- WEE1 (WEE1 G2 checkpoint kinase)

Weak evidence from PAR-CLIP, PMID 20371350 (7):
- DEGS1 (delta 4-desaturase, sphingolipid 1)
- ZBTB18 (zinc finger and BTB domain containing 18)
- YTHDF1 (YTH N6-methyladenosine RNA binding protein F1)
- BAG4 (BAG cochaperone 4)
- SLC6A8 (solute carrier family 6 member 8)
- ZNF281 (zinc finger protein 281)
- NDUFA12 (NADH:ubiquinone oxidoreductase subunit A12)

Weak evidence from PAR-CLIP, PMID 21572407 (6):
- CD2AP (CD2 associated protein)
- CEP350 (centrosomal protein 350)
- HOXC8 (homeobox C8)
- IPMK (inositol polyphosphate multikinase)
- MED4 (mediator complex subunit 4)
- ROBO1 (roundabout guidance receptor 1)

Weak evidence from PAR-CLIP, PMID 22012620 (4):
RIMOC1, TOP1MT, CBR1, DDX17

Weak evidence from PAR-CLIP, PMID 22100165 (6):
- COX11P1 (COX11 pseudogene 1)
- DCTN5 (dynactin subunit 5)
- KIF27 (kinesin family member 27)
- PRKG1 (protein kinase cGMP-dependent 1)
- SDR39U1 (short chain dehydrogenase/reductase family 39U member 1)
- TRA2B (transformer 2 beta homolog)

Weak evidence from PAR-CLIP, PMID 23446348 (8):
ATAD5 S1PR2 ARPP19 MED28 GULP1 PRR11 UHMK1 TMT1A

Weak evidence from PAR-CLIP, PMID 23592263 (16):
- ACBD3 (acyl-CoA binding domain containing 3)
- AGXT (alanine--glyoxylate aminotransferase)
- BAK1 (BCL2 antagonist/killer 1)
- DCTN4 (dynactin subunit 4)
- DNAJB9 (DnaJ heat shock protein family (Hsp40) member B9)
- G2E3 (G2/M-phase specific E3 ubiquitin protein ligase)
- H3-3A (H3.3 histone A)
- HEXA (hexosaminidase subunit alpha)
- KANSL1 (KAT8 regulatory NSL complex subunit 1)
- PERP (p53 apoptosis effector related to PMP22)
- SFXN4 (sideroflexin 4)
- SNTB1 (syntrophin beta 1)
- SP100 (SP100 nuclear body protein)
- XIAP (X-linked inhibitor of apoptosis)
- YOD1 (YOD1 deubiquitinase)
- ZDHHC20 (zDHHC palmitoyltransferase 20)

Weak evidence from PAR-CLIP, PMID 24398324 (2):
SPTSSB, SMCR8

Weak evidence from PAR-CLIP, PMID 26701625 (2):
- AHCYL2 (adenosylhomocysteinase like 2)
- TMX2 (thioredoxin related transmembrane protein 2)

Weak evidence from PAR-CLIP, PMID 27292025 (5):
ADA2, PROSER2, RGS9BP, SP140L, TRUB2

microRNA: hsa-miR-3606-5p
